Organism: Homo sapiens

Receptors in cell-cell communication lists:
1. IL4R (Interleukin-4 receptor subunit alpha): listed by Baccin 2019 (via LIANA), CellCall (via LIANA), CellChatDB (via LIANA), CellChatDB v2, CellTalkDB, ConnectomeDB2025, EMBRACE (via LIANA), Guide to Pharmacology (via LIANA), HPMR (via LIANA), Kirouac 2010 (via LIANA), LRdb, NicheNet v1, NicheNet v2, OmniPath ligrecextra, Pavlicev 2017, Qiao 2014, Ramilowski 2015, connectomeDB2020, iTALK; [this ligand] signalling; secreted signaling; KEGG: hsa04060; secreted ligand; literature supported; stimulation; cytokine; PMID 7918378, 11786020, 9874253, 8266078, 10219247, 2278997, 18243101, 23597562, 7721786, 17312100, 10850446, 2307934, 12704343, 8639787, 21889455, 31387945, 23331499, 18852293, 17145710, 11815609
2. IL13RA1 (Interleukin-13 receptor subunit alpha-1): listed by Baccin 2019 (via LIANA), CellCall (via LIANA), CellTalkDB, ConnectomeDB2025, EMBRACE (via LIANA), Guide to Pharmacology (via LIANA), LRdb, NicheNet v1, NicheNet v2, OmniPath ligrecextra, Pavlicev 2017, Qiao 2014, Ramilowski 2015, connectomeDB2020, iTALK; secreted ligand; literature supported; stimulation; cytokine; PMID 18480254, 10641437, 23103943, 12704343, 18243101
3. IL2RG (Cytokine receptor common subunit gamma): listed by Baccin 2019 (via LIANA), CellCall (via LIANA), CellTalkDB, ConnectomeDB2025, Guide to Pharmacology (via LIANA), HPMR (via LIANA), LRdb, NicheNet v1, NicheNet v2, OmniPath ligrecextra, Pavlicev 2017, Qiao 2014, Ramilowski 2015, connectomeDB2020, iTALK; secreted ligand; literature supported; stimulation; cytokine; PMID 7918378, 8266078, 18243101, 11418623, 23103943, 31387945, 9799097, 17145710, 11815609
4. IL13RA2 (Interleukin-13 receptor subunit alpha-2): listed by Baccin 2019 (via LIANA), CellCall (via LIANA), CellPhoneDB (via LIANA), CellTalkDB, ConnectomeDB2025, LRdb, NicheNet v1, NicheNet v2, OmniPath ligrecextra, Ramilowski 2015, connectomeDB2020, iTALK; secreted ligand; literature supported; predicted; cytokine; PMID 9130652
5. CD53 (Leukocyte surface antigen CD53): listed by Baccin 2019 (via LIANA), CellTalkDB, Cellinker (via LIANA), EMBRACE (via LIANA), LIANA consensus, LRdb, NicheNet v2, OmniPath ligrecextra, Ramilowski 2015, connectomeDB2020, iTALK; secreted ligand; literature supported; cytokine; PMID 7963560
6. IL2RG+IL4R: listed by CellChatDB (via LIANA), CellPhoneDB (via LIANA), CellPhoneDB v5, Cellinker (via LIANA), ICELLNET (via LIANA), ICELLNET v2, LIANA consensus, OmniPath ligrecextra; Signaling by Interleukin; ligand-receptor; Cytokine: type 1; PMID 7795521, 15546386, 7918378, 8266078
7. IL13RA1+IL4R: listed by CellChatDB (via LIANA), CellPhoneDB v5, Cellinker (via LIANA), LIANA consensus, OmniPath ligrecextra; Signaling by Interleukin; ligand-receptor; PMID 19586918
8. IL13RA2+IL4R: listed by CellChatDB (via LIANA), Cellinker (via LIANA), LIANA consensus, OmniPath ligrecextra; PMID 11786020, 7918378, 9130652
9. IL13+IL13RA1+IL4R: listed by CellPhoneDB (via LIANA), LIANA consensus, OmniPath ligrecextra
10. IL21R (Interleukin-21 receptor): listed by CellCall (via LIANA), Cellinker (via LIANA), LIANA consensus
11. DLK1 (Protein delta homolog 1): listed by Cellinker (via LIANA)
12. IL2RB (Interleukin-2 receptor subunit beta): listed by ConnectomeDB2025; inferred from the human pair; PMID 11035066
13. IL4R+IL13RA1: listed by CellChatDB v2; [this ligand] signalling; secreted signaling; KEGG: hsa04060
14. IL4R+IL13RA2: listed by CellChatDB v2; [this ligand] signalling; secreted signaling; KEGG: hsa04060
15. IL4R+IL2RG: listed by CellChatDB v2; IL2 signalling; secreted signaling; KEGG: hsa04060

Ligand: IL4
Protein name: Interleukin-4